omega-cyclohexylundecanoic acid
Rattus norvegicus, Comparative Toxicogenomics Database, MeSH C087539

Effects on cell and tissue processes:
- [esculentoside A affects fatty acid metabolic process] which results in decreased abundance of omega-cyclohexylundecanoic acid, in Plasma (PMID 33788351)
